EC 1.8.1.12: trypanothione-disulfide reductase

Other names: N(1),N(8)-bis(glutathionyl)spermidine reductase; NADPH:trypanothione oxidoreductase; trypanothione reductase
Class: Oxidoreductases (EC 1.-.-.-) > Acting on a sulfur group of donors (EC 1.8.-.-) > With NAD(+) or NADP(+) as acceptor (EC 1.8.1.-)
Reaction catalysed:
- trypanothione + NADP(+) = trypanothione disulfide + NADPH + H(+)
Rhea reactions: trypanothione + NADP(+) = trypanothione disulfide + NADPH + H(+) (RHEA:16757)
Comments:
- Trypanothione disulfide is the oxidized form of N(1),N(8)-bis(glutathionyl)-spermidine from the insect-parasitic trypanosomatid Crithidia fasciculata.
- The activity is dependent on a redox-active cystine at the active center (cf. EC 1.8.1.7).
- Formerly EC 1.6.4.8.
Cofactors recorded on its proteins: FAD (5)

Swiss-Prot proteins (5 in 5 organisms):
- Crithidia fasciculata: TPR (P39040)
- Leishmania donovani: TPR (P39050)
- Trypanosoma brucei brucei: TPR (P39051)
- Trypanosoma congolense: TPR (P13110)
- Trypanosoma cruzi: TPR (P28593)
